# LPCAT3, lysophosphatidylcholine acyltransferase 3 (Macaca mulatta)

Lipid-related gene in the LIPID MAPS Proteome Database (LMP014319). Gene ID 714639. UniProt F6SI36.

Alternate names: lysophospholipid acyltransferase 5;
Map Location: chromosome:11
KEGG pathways: Glycerophospholipid metabolism
GO function: 1-acylglycerophosphocholine O-acyltransferase activity (IEA)
GO process: regulation of plasma lipoprotein particle levels (IEA)
GO component: integral component of membrane (IEA)
Domains: Membrane bound O-acyl transferase, MBOAT